CLEC6A: pathway-derived functional interactions
Reactome functional interaction network. Organism: Homo sapiens.

- CLEC6A is acted on by [catalysis] FYN, LYN.
- CLEC6A is functionally linked, without direction, to [same complex, shared input] PLCG2, SYK.
- CLEC6A is functionally linked, without direction, to [same complex] FCER1G.